Regulon: FadP regulon
Organism: Ralstonia eutropha H16
Source: RegPrecise 3
Regulator type: Transcription factor
Size: 36 genes in 15 operons
Method: comparative genomics reconstruction; positions are relative to the first gene's start codon
Biological process: Fatty acid degradation
Regulator family: TetR
Regulator locus tag: H16_A0459
Regulog: FadP - Ralstonia

Regulated operons:
Operon etfD
  Site: AAGAACGACCGTTCCA at -248 (score 5.1)
  etfD (H16_A1324): Electron transfer flavoprotein-ubiquinone oxidoreductase (EC 1.5.5.1)
Operon etfB-etfA-acdH2
  Site: TAGTACGATCGTTCGA at -98 (score 5.5)
  etfB (H16_A0814): Electron transfer flavoprotein, beta subunit
  etfA (H16_A0815): Electron transfer flavoprotein alpha subunit
  acdH2 (H16_A0816): Acyl-CoA dehydrogenase (EC 1.3.99.3)
Operon fadP-acdH-acdB-acdA-degV-echH
  Site: CTGAACGACCGTTCTT at -143 (score 4.9)
  fadP (H16_A0459): Predicted transcriptional regulator for fatty acid degradation FadP, TetR family
  acdH (H16_A0460): Acyl-CoA dehydrogenase (EC 1.3.99.3)
  acdB (H16_A0461): Enoyl-CoA hydratase (EC 4.2.1.17) / 3,2-trans-enoyl-CoA isomerase (EC 5.3.3.8) / 3-hydroxyacyl-CoA dehydrogenase (EC 1.1.1.35)
  acdA (H16_A0462): 3-ketoacyl-CoA thiolase (EC 2.3.1.16) @ Acetyl-CoA acetyltransferase (EC 2.3.1.9)
  degV (H16_A0463): conserved hypothetical protein, DegV family
  echH (H16_A0464): Enoyl-CoA hydratase (EC 4.2.1.17)
Operon fadD2
  Site: TAGAACGATCGTTCGG at -74 (score 5.4)
  fadD2 (H16_A2794): Long-chain-fatty-acid--CoA ligase (EC 6.2.1.3)
Operon RSc1772-h16_A1555-Rsc1773
  Site: TCGAACGATCGTTCAC at -97 (score 5.3)
  RSc1772 (H16_A1554): Alpha/beta hydrolase fold-3 domain protein
  h16_A1555 (H16_A1555): conserved hypothetical protein, UPF0065
  Rsc1773 (H16_A1556): putative 4-hydroxybenzoyl-CoA thioesterase
Operon fadB-pncA-fadA-paaI-acdH3
  Site: TTGAACGACCGTGCTA at -214 (score 5.5)
  fadB (H16_A1526): Enoyl-CoA hydratase (EC 4.2.1.17) / Delta(3)-cis-delta(2)-trans-enoyl-CoA isomerase (EC 5.3.3.8) / 3-hydroxyacyl-CoA dehydrogenase (EC 1.1.1.35) / 3-hydroxybutyryl-CoA epimerase (EC 5.1.2.3)
  pncA (H16_A1527): Nicotinamidase (EC 3.5.1.19)
  fadA (H16_A1528): 3-ketoacyl-CoA thiolase (EC 2.3.1.16)
  paaI (H16_A1529): phenylacetic acid degradation protein PaaI
  acdH3 (H16_A1530): Acyl-CoA dehydrogenase (EC 1.3.99.3)
Operon acsA
  Site: TAGAACGATCGTTCGC at -91 (score 5.5)
  acsA (H16_A1197): Acetyl-coenzyme A synthetase (EC 6.2.1.1)
Operon nppD
  Site: TCGAACGACCGTTCAT at -59 (score 5.2)
  nppD (H16_A0293): 2-nitropropane dioxygenase NPD
Operon liuR
  Site: ACGAACGACCGTTCAC at -32 (score 4.9)
  liuR (H16_A0165): Predicted transcriptional regulator LiuR of leucine degradation pathway, MerR family
Operon Rmet_0145
  Site: TCGAACGATCGTGCTA at -46 (score 5.6)
  Rmet_0145 (H16_A0217): TesB-like acyl-CoA thioesterase 2
Operon paaH1-paaG4-BPSL1236-BPSL1235
  Site: ACGTACGATCGTGCTA at -43 (score 4.9)
  paaH1 (H16_A1102): 3-hydroxybutyryl-CoA dehydrogenase, phenylacetic acid degradation
  paaG4 (H16_A1101): Enoyl-CoA hydratase (EC 4.2.1.17)
  BPSL1236 (H16_A1100): Putative phosphoglycerate mutase
  BPSL1235 (H16_A1099): Phosphotransferase enzyme family protein
Operon fadD1
  Site: TCGAACGACCATTCAG at -34 (score 4.7)
  fadD1 (H16_A3288): Long-chain-fatty-acid--CoA ligase (EC 6.2.1.3)
Operon RSc2046-acdQ-acdP-maoC-echI
  Sites: CCGAACGGTCGTTCTA at -87 (score 5.3); TAGCACGACCGTTCAC at -64 (score 5.2)
  RSc2046 (H16_A1066): conserved hypothetical protein, DUF1178
  acdQ (H16_A1067): Acyl-CoA dehydrogenase (EC 1.3.99.-)
  acdP (H16_A1068): acyl-CoA dehydrogenase domain protein
  maoC (H16_A1069): Putative (R)-specific enoyl-CoA hydratase, MaoC- like
  echI (H16_A1070): MaoC domain protein dehydratase
Operon bktB-RSc1638
  Site: AAGTACGCTCGTTCGA at -73 (score 4.5)
  bktB (H16_A1445): 3-ketoacyl-CoA thiolase (EC 2.3.1.16)
  RSc1638 (H16_A1446): hypothetical protein
Operon alkK
  Site: TAGTACGGTTGTTCGT at -55 (score 4.4)
  alkK (H16_A1519): Medium-chain-fatty-acid-CoA ligase
